Flavonoid biosynthesis in Arabidopsis lyrata subsp. petraea (Northern rock-cress) (Cardaminopsis petraea)

Class: Secondary metabolite biosynthesis

Member: Chalcone--flavanone isomerase, gene CHI, UniProt Q9LKC3, EC 5.5.1.6
  a chalcone = a flavanone.
  Function: Catalyzes the intramolecular cyclization of bicyclic chalcones into tricyclic (S)-flavanones. Responsible for the isomerization of 4,2',4',6'-tetrahydroxychalcone (also termed chalcone) into naringenin (By similarity).
